Organism: Metallosphaera sedula (strain ATCC 51363 / DSM 5348 / JCM 9185 / NBRC 15509 / TH2)

Member: Diphthine synthase, gene dphB (Msed_1735), UniProt A4YHI8, EC 2.1.1.98
  2-[(3S)-amino-3-carboxypropyl]-L-histidyl-[translation elongation factor 2] + 3 S-adenosyl-L-methionine = diphthine-[translation elongation factor 2] + 3 S-adenosyl-L-homocysteine + 3 H(+) [RHEA:36415]
  Function: S-adenosyl-L-methionine-dependent methyltransferase that catalyzes the trimethylation of the amino group of the modified target histidine residue in translation elongation factor 2 (EF-2), to form an intermediate called diphthine. The three successive methylation reactions represent the second step of diphthamide biosynthesis.
  Evidence for the pathway: by sequence model

Pathway: peptidyl-diphthamide biosynthesis (protein modification) in Metallosphaera sedula (strain ATCC 51363 / DSM 5348 / JCM 9185 / NBRC 15509 / TH2).
